A human disease entry

Genes:
SLC25A19 (solute carrier family 25 member 19)

This disease is Microcephaly, Amish type.
KEGG disease H00990
Also called: Thiamine metabolism dysfunction syndrome 3
Category: Congenital malformation

Microcephaly, Amish type (MCPHA), also known as thiamine metabolism dysfunction syndrome 3 (THMD3), is a lethal, autosomal recessive condition characterized by severe congenital microcephaly, elevated levels of alpha-ketoglutarate in the urine, and premature death. This disorder has been observed in Old Order Amish families. Patients have a homozygous point mutation in SLC25A19 that encodes the mitochondrial TPP transporter. TPP, the activated form of thiamine, is an essential cofactor of three thiamine-dependent mitochondrial enzymes. Thiamine metabolism dysfunction syndrome 4 (THMD4) is an allelic disorder with a milder phenotype. THMD4 is characterized by bilateral striatal degeneration and progressive polyneuropathy.

Parent group:
Microcephaly syndrome
Thiamine metabolism dysfunction syndrome

Subgroups:
Thiamine metabolism dysfunction syndrome 4

Classification:
Human diseases in ICD-11 classification > 05 Endocrine, nutritional or metabolic diseases > Metabolic disorders > Disorders of metabolite absorption or transport > 5C63  Disorders of vitamin or non-protein cofactor absorption or transport
Human diseases in ICD-11 classification > 20 Developmental anomalies > Multiple developmental anomalies or syndromes > LD20  Syndromes with central nervous system anomalies as a major feature

Cross-references:
ICD-11: 5C63.Y LD20.2
MeSH: C538247
OMIM: 607196 613710

References:
Palmieri F. The mitochondrial transporter family (SLC25): physiological and pathological implications. Pflugers Arch 447:689-709 (2004) doi:10.1007/s00424-003-1099-7
Rosenberg MJ et al. Mutant deoxynucleotide carrier is associated with congenital microcephaly. Nat Genet 32:175-9 (2002) PMID:12185364 [THMD3]
Bottega R et al. Functional analysis of the third identified SLC25A19 mutation causative for the thiamine metabolism dysfunction syndrome 4. J Hum Genet 64:1075-1081 (2019) doi:10.1038/s10038-019-0666-5
